Pathway figure: Genomic Approach to Delineating the Occurrence of Scoliosis in Arthrogryposis Multiplex Congenita
Paper: PMC8305424
Text mining of the figure suggests these Homo sapiens genes: GIT1, PXN, VCL, LBP, FLNA, RHOA, APC, FN1, TRIO, CRK, GSN, GRB2, EGF, GNG12, CDC42, BAIAP2
